MNXR105536: Amino Acid-Polyamine-Organocation (APC)

Reaction: L-valine [side 1] + L-glutamine [side 2] = L-valine [side 2] + L-glutamine [side 1]
Mass and charge balanced. Transport between compartments.
Compounds:
- L-valine (MNXM199; chebi:57762), C5H11NO2, charge 0, SMILES CC(C)[C@H]([NH3+])C(=O)[O-]
- L-glutamine (MNXM37; chebi:58359), C5H10N2O3, charge 0, SMILES NC(=O)CC[C@H]([NH3+])C(=O)[O-]
EC numbers: 2.A.3.8.1

The same reaction in each source database:
- BiGG r1581 (Amino Acid-Polyamine-Organocation (APC)): L-Glutamine [cytosol] + L-Valine [extracellular] = L-Valine [cytosol] + L-Glutamine [extracellular]
- VMH r1581: L-glutamine [extracellular] + L-valine [cytosol] => L-glutamine [cytosol] + L-valine [extracellular]
